# claspin
KEGG ortholog K25773
Symbol: CLSPN

## Functional classification
  KEGG Orthology (KO) > Brite Hierarchies > Protein families: genetic information processing > Chromosome and associated proteins
  KEGG Orthology (KO) > Brite Hierarchies > Protein families: genetic information processing > DNA repair and recombination proteins
  Chromosome and associated proteins > Eukaryotic type > Sister chromatid cohesion proteins > Fork protection complex
  DNA repair and recombination proteins > Eukaryotic type > Check point factors > FPC (fork protection complex)

## Genes in model organisms
  Homo sapiens (human): CLSPN
  Mus musculus (house mouse): Clspn
  Drosophila melanogaster (fruit fly): Claspin
  Rattus norvegicus (rat): Clspn
  Danio rerio (zebrafish): clspn

## Cross-references
  GO: 0010997

## References
  Kumagai A and Dunphy WG. Claspin, a novel protein required for the activation of Chk1 during a DNA replication checkpoint response in Xenopus egg extracts. Mol Cell 6:839-49 (2000) PMID:11090622
